H1-6: pathway-derived functional interactions
Reactome functional interaction network. Organism: Homo sapiens.

- H1-6 is acted on by [expression control] CEBPB, FOXA1, FOXA2, HNF4A, HNF4G, RXRA.